SCAND1: pathway-derived functional interactions
Reactome functional interaction network. Organism: Homo sapiens.

- SCAND1 is acted on by [expression control] CTCF, CTCFL, MYC.